Relations of Homo sapiens TRPC6 in NCI Pathway Interaction Database, through Pathway Commons
These relations were computed from reaction records, so a cited paper may support only one of the underlying steps.

TRPC6 catalyses a step that follows the step catalysed by AGT [PMID 1883394, 8125934, 9846481, 10677043, 11287959, 11355880 and 11 more]; PTP4A3 [PMID 1883394, 8125934, 9846481, 10677043, 11287959, 11355880 and 11 more].